Adig mouse PMID:33691105
GO-CAM causal activity model. Organism: Mus musculus.
Gene products: Adig, Lep

Activities in causal order:
1. activity of Adig [mutant phenotype: PMID 33691105]
   is causally upstream of or within step 2 (adipose tissue development) [mutant phenotype: PMID 33691105]

2. adipose tissue development
   occurs in: adipocyte [PMID 33691105]

3. activity of Adig [mutant phenotype: PMID 33691105]
   is causally upstream of or within multicellular organism growth [mutant phenotype: PMID 33691105]

4. activity of Adig [mutant phenotype: PMID 33691105]
   is causally upstream of or within step 5 (regulation of protein metabolic process) [mutant phenotype: PMID 33691105]

5. regulation of protein metabolic process
   input: Lep [PMID 33691105]

6. activity of Adig [mutant phenotype: PMID 33691105]
   is causally upstream of or within step 7 (protein secretion) [mutant phenotype: PMID 33691105]

7. protein secretion
   input: Lep [PMID 33691105]